Organism: Burkholderia pseudomallei (strain K96243)

Sub-pathway: ADP-L-glycero-beta-D-manno-heptose from D-glycero-beta-D-manno-heptose 7-phosphate
Step 4 of 4: ADP-L-glycero-D-manno-heptose-6-epimerase, gene hldD (BPSL2509), UniProt P0DMK5, EC 5.1.3.20
  ADP-D-glycero-beta-D-manno-heptose = ADP-L-glycero-beta-D-manno-heptose [RHEA:17577]
  Cofactors: NADP(+)
  Function: Catalyzes the interconversion between ADP-D-glycero-beta-D-manno-heptose and ADP-L-glycero-beta-D-manno-heptose via an epimerization at carbon 6 of the heptose.
  Evidence for the pathway: by sequence model

Pathway: ADP-L-glycero-beta-D-manno-heptose biosynthesis (nucleotide-sugar biosynthesis) in Burkholderia pseudomallei (strain K96243).
